EC 2.7.1.20: adenosine kinase (BRENDA) (part 4 of 7)
Reaction: ATP + adenosine = ADP + AMP

Long, M.C.; Allan, P.W.; Luo, M.Z.; Liu, M.C.; Sartorelli, A.C.; Parker, W.B. Evaluation of 3-deaza-adenosine analogues as ligands for adenosine kinase and inhibitors of Mycobacterium tuberculosis growth (2007), J. Antimicrob. Chemother., 59, 118-121.
Organisms: Homo sapiens, Mycobacterium tuberculosis
Substrates and products: ATP + 2,3-difluoro-3-deaza-7-iso-adenosine -> ADP + 2,3-difluoro-3-deaza-7-iso-AMP (0.03% of the activity with adenosine) [Mycobacterium tuberculosis]; ATP + 2,3-difluoro-3-deaza-7-iso-adenosine -> ADP + 2,3-difluoro-3-deaza-7-iso-AMP (0.2% of the activity with adenosine) [Homo sapiens]; ATP + 2,3-difluoro-3-deaza-7-isoadenosine -> ADP + 2,3-difluoro-3-deaza-7-isoadenosine 5'-phosphate (specific activity1 1 nM/mg/min) [Mycobacterium tuberculosis]; ATP + 2,3-difluoro-3-deaza-7-isoadenosine -> ADP + 2,3-difluoro-3-deaza-7-isoadenosine 5'-phosphate (specific activity: 5 nM/mg/min) [Homo sapiens]; ATP + 2,3-difluoro-3-deaza-adenosine -> ADP + 2,3-difluoro-3-deaza-AMP (0.2% of the activity with adenosine) [Homo sapiens]; ATP + 2,3-difluoro-3-deaza-adenosine -> ADP + 2,3-difluoro-3-deaza-AMP (2.2% of the activity with adenosine) [Mycobacterium tuberculosis]; ATP + 2,3-difluoro-3-deazaadenosine -> ADP + 2,3-difluoro-3-deazaadenosine 5'-phosphate (specific activity 81 nM/mg/min) [Mycobacterium tuberculosis]; ATP + 2,3-difluoro-3-deazaadenosine -> ADP + 2,3-difluoro-3-deazaadenosine 5'-phosphate (specific activity: 1 nM/mg/min) [Homo sapiens]; ATP + 2-fluoro-3-deaza-adenosine -> ADP + 2-fluoro-3-deaza-AMP (1.7% of the activity with adenosine) [Mycobacterium tuberculosis]; ATP + 2-fluoro-3-deazaadenosine -> ADP + 2-fluoro-3-deazaadenosine 5'-phosphate (specific activity 63 nM/mg/min) [Mycobacterium tuberculosis]; ATP + 3-deazaadenosine -> ADP + 3-deazaadenosine 5'-phosphate (specific activity 1 nM/mg/min) [Mycobacterium tuberculosis]; ATP + 3-deazaadenosine -> ADP + 3-deaza-AMP (0.03% of the activity with adenosine) [Mycobacterium tuberculosis]; ATP + 3-fluoro-3-deaza-adenosine -> ADP + 3-fluoro-3-deaza-AMP (0.04% of the activity with adenosine) [Homo sapiens]; ATP + 3-fluoro-3-deaza-adenosine -> ADP + 3-fluoro-3-deaza-AMP (0.4% of the activity with adenosine) [Mycobacterium tuberculosis]; ATP + 3-fluoro-3-deazaadenosine -> ADP + 3-fluoro-3-deazaadenosine 5'-phosphate (specific activity 16 nM/mg/min) [Mycobacterium tuberculosis]; ATP + 3-fluoro-3-deazaadenosine -> ADP + 3-fluoro-3-deazaadenosine 5'-phosphate (specific activity: 1 nM/mg/min) [Homo sapiens]; ATP + adenosine -> ADP + AMP [Homo sapiens, Mycobacterium tuberculosis]; ATP + adenosine -> ADP + AMP (specific activity: 2700 nM/mg/min) [Homo sapiens]; ATP + adenosine -> ADP + AMP (specific activity: 3700 nM/mg/min) [Mycobacterium tuberculosis]
Inhibitors (-): 2,3-difluoro-3-deaza-7-iso-adenosine (0.1 mM, 18% inhibition) [Homo sapiens]; 2,3-difluoro-3-deaza-7-iso-adenosine (0.1 mM, 4% inhibition) [Mycobacterium tuberculosis]; 2,3-difluoro-3-deaza-7-isoadenosine (0.1 mM, 18% inhibition of phosphorylation of adenosine) [Homo sapiens]; 2,3-difluoro-3-deaza-adenosine (0.1 mM, 12% inhibition) [Homo sapiens]; 2,3-difluoro-3-deazaadenosine (0.1 mM, 12% inhibition of phosphorylation of adenosine) [Homo sapiens]; 2-fluoro-3-deaza-adenosine (0.1 mM, 9% inhibition) [Homo sapiens]; 2-fluoro-3-deaza-adenosine (0.1 mM, 16% inhibition) [Mycobacterium tuberculosis]; 2-fluoro-3-deaza-N6-methyl-adenosine (0.1 mM, 13% inhibition; 0.1 mM, 13% inhibition of phosphorylation of adenosine) [Homo sapiens]; 2-fluoro-3-deaza-N6-methyl-adenosine (0.1 mM, 37% inhibition; 0.1 mM, 37% inhibition of phosphorylation of adenosine) [Mycobacterium tuberculosis]; 2-fluoro-3-deazaadenosine (0.1 mM, 9% inhibition of phosphorylation of adenosine) [Homo sapiens]; 2-fluoro-3-deazaadenosine (0.1 mM, 16% inhibition of phosphorylation of adenosine) [Mycobacterium tuberculosis]; 3-chloro-3-deaza-adenosine (0.1 mM, 9% inhibition) [Homo sapiens]; 3-chloro-3-deaza-adenosine (0.1 mM, 71% inhibition) [Mycobacterium tuberculosis]; 3-chloro-3-deazaadenosine (0.1 mM, 9% inhibition of phosphorylation of adenosine) [Homo sapiens]; 3-chloro-3-deazaadenosine (0.1 mM, 71% inhibition of phosphorylation of adenosine) [Mycobacterium tuberculosis]; 3-deaza-adenosine (0.1 mM, 6% inhibition) [Homo sapiens]; 3-deazaadenosine (0.1 mM, 6% inhibition of phosphorylation of adenosine) [Homo sapiens]; 3-fluoro-3-deaza-adenosine (0.1 mM, 12% inhibition) [Homo sapiens]; 3-fluoro-3-deazaadenosine (0.1 mM, 12% inhibition of phosphorylation of adenosine) [Homo sapiens]
Specific activity: 0.001 µmol/min/mg (substrate: 2,3-difluoro-3-deaza-7-isoadenosine) [Mycobacterium tuberculosis]; 0.001 µmol/min/mg (substrate: 3-deazaadenosine) [Mycobacterium tuberculosis]; 0.001 µmol/min/mg (substrate: 3-fluoro-3-deazaadenosine) [Homo sapiens]; 0.005 µmol/min/mg (substrate: 2,3-difluoro-3-deaza-7-isoadenosine) [Homo sapiens]; 0.006 µmol/min/mg (substrate: 2,3-difluoro-3-deazaadenosine) [Homo sapiens]; 0.016 µmol/min/mg (substrate: 3-fluoro-3-deazaadenosine) [Mycobacterium tuberculosis]; 0.063 µmol/min/mg (substrate: 2-fluoro-3-deazaadenosine) [Mycobacterium tuberculosis]; 0.081 µmol/min/mg (substrate: 2,3-difluoro-3-deazaadenosine) [Mycobacterium tuberculosis]; 2.7 µmol/min/mg (substrate: adenosine) [Homo sapiens]; 3.7 µmol/min/mg (substrate: adenosine) [Mycobacterium tuberculosis]
Names used: Ado kinase [Homo sapiens, Mycobacterium tuberculosis]

Reddy, M.C.; Palaninathan, S.K.; Shetty, N.D.; Owen, J.L.; Watson, M.D.; Sacchettini, J.C. High resolution crystal structures of Mycobacterium tuberculosis adenosine kinase: Insights into the mechanism and specificity of this novel prokaryotic enzyme (2007), J. Biol. Chem., 282, 27334-27342.
Organisms: Mycobacterium tuberculosis, Mycobacterium tuberculosis H37Rv
Protein: adoK (P9WID5) [Mycobacterium tuberculosis, Mycobacterium tuberculosis H37Rv]
Natural substrates and products: ATP + adenosine -> ADP + AMP [Mycobacterium tuberculosis, Mycobacterium tuberculosis H37Rv]
Crystal structure: crystals are obtained by either hanging drop or sitting drop vapor diffusion methods. Crystal structure of of ADK unliganded as well as ligand (adenosine) bound at 1.5- and 1.9-A resolution, respectively. The structure of the binary complexes with the inhibitor 2-fluoroadenosine bound and with the adenosine 5'-(beta,gamma-methylene)triphosphate (non-hydrolyzable ATP analog) bound are solved at 1.9-A resolution [Mycobacterium tuberculosis]; hanging drop or sitting drop vapor diffusion methods. Crystal structure of unliganded enzyme as well as adenosine bound enzyme at 1.5 A and 1.9 A resolution, respectively. The structure of the binary complexes with the inhibitor 2-fluoroadenosine bound and with the adenosine 5'-(beta,gamma-methylene)triphosphate bound are solved at 1.9 A resolution [Mycobacterium tuberculosis]
Names used: ADK [Mycobacterium tuberculosis]

Pignataro, G.; Maysami, S.; Studer, F.E.; Wilz, A.; Simon, R.P.; Boison, D. Downregulation of hippocampal adenosine kinase after focal ischemia as potential endogenous neuroprotective mechanism (2007), J. Cereb. Blood Flow Metab., 28, 17-23.
Organisms: Mus musculus
Source tissue: brain (low levels of adenosine kinase are essential to maintain adenosine-mediated endogenous neuroprotection and pathologic increases in ADK may render the brain more susceptible to injury); hippocampus (transient downregulation of hippocampal ADK after stroke might be a protective mechanism during maturation hippocampal cell loss)
Application: medicine (the enzyme is a rational therapeutic target to enhance neuroprotection in ischemia)
Names used: ADK

Bookser, B.C.; Matelich, M.C.; Ollis, K.; Ugarkar, B.G. Adenosine kinase inhibitors. 4. 6,8-disubstituted purine nucleoside derivatives. Synthesis, conformation, and enzyme inhibition (2005), J. Med. Chem., 48, 3389-3399.
Organisms: Homo sapiens
Protein: recombinant
Inhibitors (-): 6,8-bis(anilin-N-yl)-9-(beta-D-ribofuranosyl)purine (IC50: 90 nM); 6,8-bis(indolin-N-yl)-9-(beta-D-ribofuranosyl)purine (IC50: 2000 nM); 6-indolin-N-yl-8-chloro-9-(beta-D-ribofuranosyl)purine (IC50: 480 nM); 6-indolin-N-yl-8-iodo-9-(beta-D-ribofuranosyl)purine (IC50: 1000 nM); 6-indolin-N-yl-8-methylthio-9-(beta-D-ribofuranosyl)-purine (IC50: 150 nM); 6-indolin-N-yl-8-vinyl-9-(beta-D-ribofuranosyl)purine (IC50: 60 nM); 8-acetylenyl-6-indolin-N-yl-9-(beta-D-ribofuranosyl)-purine (IC50: 1000 nM); 8-anilin-N-yl-6-indolin-N-yl-9-(5-deoxy-beta-D-ribofuranosyl)purine (IC50: 200 nM); 8-anilin-N-yl-6-indolin-N-yl-9-(beta-D-ribofuranosyl)-purine (IC50: 19 nM); 8-ethyl-6-indolin-N-yl-9-(beta-D-ribofuranosyl)purine (IC50: 230 nM); 8-furan-2-yl-6-indolin-N-yl-9-(beta-D-ribofuranosyl)-purine (IC50: 2900 mM)
IC50: 0.000019 mM for 8-anilin-N-yl-6-indolin-N-yl-9-(beta-D-ribofuranosyl)-purine (IC50: 19 nM); 0.00006 mM for 6-indolin-N-yl-8-vinyl-9-(beta-D-ribofuranosyl)purine (IC50: 60 nM); 0.00009 mM for 6,8-bis(anilin-N-yl)-9-(beta-D-ribofuranosyl)purine (IC50: 90 nM); 0.00015 mM for 6-indolin-N-yl-8-methylthio-9-(beta-D-ribofuranosyl)-purine (IC50: 150 nM); 0.0002 mM for 8-anilin-N-yl-6-indolin-N-yl-9-(5-deoxy-beta-D-ribofuranosyl)purine (IC50: 200 nM); 0.00023 mM for 8-ethyl-6-indolin-N-yl-9-(beta-D-ribofuranosyl)purine (IC50: 230 nM); 0.00048 mM for 6-indolin-N-yl-8-chloro-9-(beta-D-ribofuranosyl)purine (IC50: 480 nM); 0.001 mM for 6-indolin-N-yl-8-iodo-9-(beta-D-ribofuranosyl)purine (IC50: 1000 nM); 0.001 mM for 8-acetylenyl-6-indolin-N-yl-9-(beta-D-ribofuranosyl)-purine (IC50: 1000 nM); 0.002 mM for 6,8-bis(indolin-N-yl)-9-(beta-D-ribofuranosyl)purine (IC50: 2000 nM); 2900 mM for 8-furan-2-yl-6-indolin-N-yl-9-(beta-D-ribofuranosyl)-purine (IC50: 2900 mM)

Boyer, S.H.; Ugarkar, B.G.; Solbach, J.; Kopcho, J.; Matelich, M.C.; Ollis, K.; Gomez-Galeno, J.E.; Mendonca, R.; Tsuchiya, M.; Nagahisa, A.; Nakane, M.; Wiesner, J.B.; Erion, M.D. Adenosine kinase inhibitors. 5. Synthesis, enzyme inhibition, and analgesic activity of diaryl-erythro-furanosyltubercidin analogues (2005), J. Med. Chem., 48, 6430-6441.
Organisms: Homo sapiens
Protein: recombinant
Inhibitors (-): 4-amino-5-iodo-7-(4'-C-spirocyclopropyl-beta-D-erythropentofuranosyl)pyrrolo[2,3-d]pyrimidine (IC50: 600 nM); 4-amino-5-iodo-7-(beta-D-erythro-furanosyl)pyrrolo[2,3-d]-pyrimidine (IC50: 6 nM); 4-N-(2-methoxyphenyl)amino-5-(4-ethoxyphenyl)-7-(beta-D-erythro-furanosyl)pyrrolo[2,3-d]pyrimidine (IC50: 5.3 nM); 4-N-(3,4-ethylenedioxyphenyl)amino-5-(2-methylphenyl)-7-(beta-D-erythro-furanosyl)pyrrolo[2,3-d]pyrimidine (IC50: 1 nM); 4-N-(3,4-ethylenedioxyphenyl)amino-5-phenyl-7-(beta-D-erythro-furanosyl)pyrrolo[2,3-d]pyrimidine (IC50: 4 nM); 4-N-(3-ethoxyphenyl)amino-5-phenyl-7-(beta-D-erythrofuranosyl)pyrrolo[2,3-d]pyrimidine (IC50: 2 nM); 4-N-(4-bromophenyl)amino-5-phenyl-7-(beta-D-erythrofuranosyl)pyrrolo[2,3-d]pyrimidine (IC50: 5 nM); 4-N-(4-cyanophenyl)amino-5-(4-chlorophenyl)-7-(beta-D-erythro-furanosyl)pyrrolo[2,3-d]pyrimidine (IC50: 7 nM); 4-N-(4-cyanophenyl)amino-5-(4-ethoxyphenyl)-7-(beta-D-erythro-furanosyl)pyrrolo[2,3-d]pyrimidine (IC50: 2 nM); 4-N-(4-ethoxyphenyl)amino-5-phenyl-7-(beta-D-erythrofuranosyl)pyrrolo[2,3-d]pyrimidine (IC50: 3 nM); 4-N-(4-fluorophenyl)amino-5-(3-aminophenyl)-7-(beta-D-erythro-furanosyl)pyrrolo[2,3-d]pyrimidine (IC50: 10 nM); 4-N-(4-fluorophenyl)amino-5-phenyl-7-(4'-C-spirocyclopropyl-beta-D-erythro-furanosyl)pyrrolo[2,3-d]pyrimidine (IC50: 0.3 nM); 4-N-(4-fluorophenyl)amino-5-phenyl-7-(beta-D-erythrofuranosyl)pyrrolo[2,3-d]pyrimidine (IC50: 6 nM); 4-N-phenylamino-5-phenyl-7-(5'-deoxy-4'-C-methyl-beta-D-ribo-furanosyl)pyrrolo[2,3-d]pyrimidine (IC50: 4000 nM); 4-N-phenylamino-5-phenyl-7-(beta-D-erythro-furanosyl)-pyrrolo[2,3-d]pyrimidine (IC50: 4 nM)
IC50: 0.0000003 mM for 4-N-(4-fluorophenyl)amino-5-phenyl-7-(4'-C-spirocyclopropyl-beta-D-erythro-furanosyl)pyrrolo[2,3-d]pyrimidine (IC50: 0.3 nM); 0.000001 mM for 4-N-(3,4-ethylenedioxyphenyl)amino-5-(2-methylphenyl)-7-(beta-D-erythro-furanosyl)pyrrolo[2,3-d]pyrimidine (IC50: 1 nM); 0.000002 mM for 4-N-(3-ethoxyphenyl)amino-5-phenyl-7-(beta-D-erythrofuranosyl)pyrrolo[2,3-d]pyrimidine (IC50: 2 nM); 0.000002 mM for 4-N-(4-cyanophenyl)amino-5-(4-ethoxyphenyl)-7-(beta-D-erythro-furanosyl)pyrrolo[2,3-d]pyrimidine (IC50: 2 nM); 0.000003 mM for 4-N-(4-ethoxyphenyl)amino-5-phenyl-7-(beta-D-erythrofuranosyl)pyrrolo[2,3-d]pyrimidine (IC50: 3 nM); 0.000004 mM for 4-N-phenylamino-5-phenyl-7-(beta-D-erythro-furanosyl)-pyrrolo[2,3-d]pyrimidine (IC50: 4 nM); 0.000004 mM for 4-N-(3,4-ethylenedioxyphenyl)amino-5-phenyl-7-(beta-D-erythro-furanosyl)pyrrolo[2,3-d]pyrimidine (IC50: 4 nM); 0.000005 mM for 4-N-(4-bromophenyl)amino-5-phenyl-7-(beta-D-erythrofuranosyl)pyrrolo[2,3-d]pyrimidine (IC50: 5 nM); 0.0000053 mM for 4-N-(2-methoxyphenyl)amino-5-(4-ethoxyphenyl)-7-(beta-D-erythro-furanosyl)pyrrolo[2,3-d]pyrimidine (IC50: 5.3 nM); 0.000006 mM for 4-amino-5-iodo-7-(beta-D-erythro-furanosyl)pyrrolo[2,3-d]-pyrimidine (IC50: 6 nM); 0.000006 mM for 4-N-(4-fluorophenyl)amino-5-phenyl-7-(beta-D-erythrofuranosyl)pyrrolo[2,3-d]pyrimidine (IC50: 6 nM); 0.000007 mM for 4-N-(4-cyanophenyl)amino-5-(4-chlorophenyl)-7-(beta-D-erythro-furanosyl)pyrrolo[2,3-d]pyrimidine (IC50: 7 nM); 0.00001 mM for 4-N-(4-fluorophenyl)amino-5-(3-aminophenyl)-7-(beta-D-erythro-furanosyl)pyrrolo[2,3-d]pyrimidine (IC50: 10 nM); 0.0006 mM for 4-amino-5-iodo-7-(4'-C-spirocyclopropyl-beta-D-erythropentofuranosyl)pyrrolo[2,3-d]pyrimidine (IC50: 600 nM); 0.004 mM for 4-N-phenylamino-5-phenyl-7-(5'-deoxy-4'-C-methyl-beta-D-ribo-furanosyl)pyrrolo[2,3-d]pyrimidine (IC50: 4000 nM)

Galazka, J.; Striepen, B.; Ullman, B. Adenosine kinase from Cryptosporidium parvum (2006), Mol. Biochem. Parasitol., 149, 223-230.
Organisms: Cryptosporidium parvum
Substrates and products: ATP + adenosine -> ADP + AMP (no phosphorylation of inosine or guanosine); CTP + adenosine -> CDP + AMP (about 60% of activity with ATP); GTP + adenosine -> GDP + AMP (about 50% of activity with ATP); TTP + adenosine -> TDP + AMP (about 10% of activity with ATP); UTP + adenosine -> UDP + AMP (about 40% of activity with ATP)
Metals and ions: Ca2+ (activity is dependent on divalent cation. Activity is highest in presence of Mg2+ (5 mM) or Fe2+ (5 mM). 70% of maximal activation with Mn2+ (5 mM) or Ca2+ (5 mM). 35% of maximal activation with Co2+ (5 mM) or Zn2+ (5 mM)); Co2+ (activity is dependent on divalent cation. Activity is highest in presence of Mg2+ (5 mM) or Fe2+ (5 mM). 70% of maximal activation with Mn2+ (5 mM) or Ca2+ (5 mM). 35% of maximal activation with Co2+ (5 mM) or Zn2+ (5 mM)); Fe2+ (activity is dependent on divalent cation. Activity is highest in presence of Mg2+ (5 mM) or Fe2+ (5 mM). 70% of maximal activation with Mn2+ (5 mM) or Ca2+ (5 mM). 35% of maximal activation with Co2+ (5 mM) or Zn2+ (5 mM)); Mg2+ (activity is dependent on divalent cation. Activity is highest in presence of Mg2+ (5 mM) or Fe2+ (5 mM). 70% of maximal activation with Mn2+ (5 mM) or Ca2+ (5 mM). 35% of maximal activation with Co2+ (5 mM) or Zn2+ (5 mM)); Mn2+ (activity is dependent on divalent cation. Activity is highest in presence of Mg2+ (5 mM) or Fe2+ (5 mM). 70% of maximal activation with Mn2+ (5 mM) or Ca2+ (5 mM). 35% of maximal activation with Co2+ (5 mM) or Zn2+ (5 mM)); Zn2+ (activity is dependent on divalent cation. Activity is highest in presence of Mg2+ (5 mM) or Fe2+ (5 mM). 70% of maximal activation with Mn2+ (5 mM) or Ca2+ (5 mM). 35% of maximal activation with Co2+ (5 mM) or Zn2+ (5 mM))
Inhibitors (-): 2-chloroadenosine (adenosine phosphorylation is inhibited by 100fold excess of the inhibitor); 4-nitro-6-benzylthioguanosine (0.2 mM, partial inhibition); 4-nitro-6-benzylthioinosine (0.2 mM, partial inhibition); 5'-amino-5'-deoxyadenosine (adenosine phosphorylation is inhibited by 100fold excess of the inhibitor); 5'-deoxyadenosine (adenosine phosphorylation is inhibited by 100fold excess of the inhibitor); adenosine (strongly inhibited by 100fold excess adenosine); EDTA (100 mM, complete inhibition); tubercidin (adenosine phosphorylation is inhibited by 100fold excess of the inhibitor)
KM: 0.0014 mM for adenosine (37°C, pH 8.0); 0.041 mM for ATP (37°C, pH 8.0)
kcat: 2.6 s-1 for ATP (37°C, pH 8.0)
pH optimum: 7-8
pH range: 5.5-10.5 (pH 5.5: about 40% of maximal activity, pH 10.5: about 65% of maximal activity)
Cloning: CpAK gene codon-optimized for expression in Escherichia coli
Purification: recombinant
Names used: CpAK

Park, J.; Singh, B.; Gupta, R.S. Inhibition of adenosine kinase by phosphonate and bisphosphonate derivatives (2006), Mol. Cell. Biochem., 283, 11-21.
Organisms: Cricetulus griseus
Protein: recombinant
Substrates and products: ATP + adenosine -> ADP + AMP
Activators (+): acetyl phosphate (10 mM, activity is stimulated more than 10fold); Carbamoyl phosphate (10 mM, activity is stimulated more than 10fold); dihydroxyacetone phosphate (10 mM, activity is stimulated more than 10fold); Imidodiphosphate; phosphate (10 mM, activity is stimulated more than 10fold)
Inhibitors (-): 2-carboxyethylphosphonic acid; clodronate (inhibits adenosine kinase activity in a dose-dependent manner in the presence of 10 mM phosphate); diethylphosphonoacetic acid; etidronate (inhibits adenosine kinase activity in a dose-dependent manner in the presence of 10 mM phosphate); methylphosphonic acid; N-(phosphonomethyl)-glycine; N-(phosphonomethyl)iminodiacetic acid; Phosphonoacetic acid
Ki: 5.36 mM for etidronate; 7.19 mM for clodronate
Cloning: expression in Escherichia coli

Studer, F.E.; Fedele, D.E.; Marowsky, A.; Schwerdel, C.; Wernli, K.; Vogt, K.; Fritschy, J.M.; Boison, D. Shift of adenosine kinase expression from neurons to astrocytes during postnatal development suggests dual functionality of the enzyme (2006), Neuroscience, 142, 125-137.
Organisms: Mus musculus
Source tissue: astrocyte (expressed most strongly in astrocytes); brain (at early postnatal stages ADK immunoreactivity is prominent in neurons, notably in cerebral cortex and hippocampus. Thereafter, adenosine kinase gradually disappears from neurons and appears in newly developed nestin- and glial fibrillary acidic protein-positive astrocytes. The region-specific downregulation of neuronal adenosine kinase coincides with the onset of myelination. After postnatal day 14, the transition from neuronal to astrocytic ADK expression is complete, except in a subset of neurons that retain ADK until adulthood in specific regions, such as the striatum); cerebral cortex; hippocampus; neuron (ADK expression in young neurons may provide a salvage pathway to utilize adenosine in nucleic acid synthesis)
Names used: ADK

Young, L.S.; Harrison, B.R.; Narayana Murthy, U.M.; Moffatt, B.A.; Gilroy, S.; Masson, P.H. Adenosine kinase modulates root gravitropism and cap morphogenesis in Arabidopsis (2006), Plant Physiol., 142, 564-573.
Organisms: Arabidopsis thaliana
Protein: ADK1 (Q9SF85)
Natural substrates and products: ATP + adenosine -> ADP + AMP (adenosine kinase modulates root gravitropism and cap morphogenesis)

Park, J.; Vaidyanathan, G.; Singh, B.; Gupta, R.S. Identification and biochemical studies on novel non-nucleoside inhibitors of the enzyme adenosine kinase (2007), Protein J., 26, 203-212.
Organisms: Homo sapiens
Protein: recombinant
Substrates and products: ATP + adenosine -> ADP + AMP
Inhibitors (-): 2-tert-butyl-4H-benzo[1,2,4]thiadiazine-3-thione (36% inhibition at 0.002 mM, 68% inhibition at 0.004 mM, 83% inhibition at 0.01 mM); 2-[2-(3,4-dihydroxy-phenyl)-5-phenyl-1H-imidazol-4-yl]-fluoren-9-one (87% inhibition at 0.002 mM, 89% inhibition at 0.004 mM, 96% inhibition at 0.01 mM); 2-[3-(1H-benzoimidazol-2-yl)-6-methoxy-chromen-2-ylideneamino]-4,5,6,7-tetrahydrobenzo[b]thiophene-3-carboxylic acid amide (20% inhibition at 0.002 mM, 56% inhibition at 0.004 mM, 81% inhibition at 0.01 mM; 20% inhibition at 0.020 mM, 56% inhibition at 0.040 mM, 81% inhibition at 0.1 mM); 3-[3-(4-hydroxy-phenyl)-4-oxo-2-thioxo-thiazolidin-5-ylidene]-1-methyl-1,3,3a,7a-tetrahydro-indol-2-one (68% at 0.020 mM, 88% inhibition at 0.04 mM, 98% inhibition at 0.1 mM; 68% inhibition at 0.002 mM, 88% inhibition at 0.004 mM, 98% inhibition at 0.01 mM); 3-[5,6-bis-(4-methoxy-phenyl)-furo[2,3-d]pyrimidin-4-ylamino]-propan-1-ol (86% inhibition at 0.002 mM, 87% inhibition at 0.004 mM, 89% inhibition at 0.01 mM); cyclohexyl-(2-thiophen-2-ylimidazo[1,2-a]pyrazin-3-yl)-amine (40% inhibition at 0.002 mM, 61% inhibition at 0.004 mM, 78% inhibition at 0.01 mM; 40%inhibition at 0.02 mM, 61% inhibition at 0.040 mM, 78% inhibition at 0.1 mM); cyclopentyl-(2-thiophen-2-ylimidazo[1,2-a]pyrazin-3-yl)-amine (57% at 0.020 mM, 66% inhibition at 0.04 mM, 73% inhibition at 0.1 mM; 57% inhibition at 0.002 mM, 66% inhibition at 0.004 mM, 73% inhibition at 0.01 mM); N-(5,6-diphenyl-furo[2,3-d]pyrimidin-4-yl)-propionamide (40% inhibition at 0.002 mM, 61% inhibition at 0.004 mM, 78% inhibition at 0.01 mM)

Rajkarnikar, A.; Kwon, H.J.; Suh, J.W. Role of adenosine kinase in the control of Streptomyces differentiations: Loss of adenosine kinase suppresses sporulation and actinorhodin biosynthesis while inducing hyperproduction of undecylprodigiosin in Streptomyces lividans (2007), Biochem. Biophys. Res. Commun., 363, 322-328.
Organisms: Streptomyces lividans
Natural substrates and products: adenosine kinase suppresses sporulation and actinorhodin biosynthesis while inducing hyperproduction of undecylprodigiosin in Streptomyces lividans

Long, M.C.; Shaddix, S.C.; Moukha-Chafiq, O.; Maddry, J.A.; Nagy, L.; Parker, W.B. Structure-activity relationship for adenosine kinase from Mycobacterium tuberculosis II. Modifications to the ribofuranosyl moiety (2008), Biochem. Pharmacol., 75, 1588-1600.
Organisms: Homo sapiens, Mycobacterium tuberculosis, Mycobacterium tuberculosis H37Rv
Protein: adoK (P9WID5) [Mycobacterium tuberculosis, Mycobacterium tuberculosis H37Rv]
Substrates and products: ATP + 2'-deoxy-2,2'-difluoro-adenosine -> ADP + 2'-deoxy-2,2'-difluoro-AMP (0.5% of the activity with adenosine) [Mycobacterium tuberculosis, Mycobacterium tuberculosis H37Rv]; ATP + 2'-deoxy-adenosine -> ? (3% of the activity with adenosine) [Homo sapiens]; ATP + 2'-deoxy-adenosine -> ADP + 2'-deoxy-AMP (0.3% of the activity with adenosine) [Mycobacterium tuberculosis, Mycobacterium tuberculosis H37Rv]; ATP + 2-amino-carbocyclic-adenosine -> ? (35.8% of the activity with adenosine) [Homo sapiens]; ATP + 2-amino-carbocyclic-adenosine -> ADP + 2-amino-carbocyclic-AMP (0.4% of the activity with adenosine) [Mycobacterium tuberculosis, Mycobacterium tuberculosis H37Rv]; ATP + 2-chloro-adenosine -> ? (0.7% of the activity with adenosine) [Homo sapiens]; ATP + 2-chloro-adenosine -> ADP + 2-chloro-AMP (11.5% of the activity with adenosine) [Mycobacterium tuberculosis, Mycobacterium tuberculosis H37Rv]; ATP + 2-fluoro-9-[beta-D-arabinofuranosyl]-adenine -> ADP + 2-fluoro-9-[beta-D-arabinofuranosyl]-AMP (0.9% of the activity with adenosine) [Mycobacterium tuberculosis]; ATP + 2-fluoro-adenosine -> ? (75% of the activity with adenosine) [Homo sapiens]; ATP + 2-fluoro-adenosine -> ADP + 2-fluoro-AMP (52% of the activity with adenosine) [Mycobacterium tuberculosis]; ATP + 2-methyl-adenosine -> ? (0.14% of the activity with adenosine) [Homo sapiens]; ATP + 2-methyl-adenosine -> ADP + 2-methyl-AMP (2% of the activity with adenosine) [Mycobacterium tuberculosis]; ATP + 3-[beta-D-ribofuranosyl]-adenine -> ? (11.2% of the activity with adenosine) [Homo sapiens]; ATP + 3-[beta-D-ribofuranosyl]-adenine -> ADP + 3-[beta-D-ribofuranosyl]-AMP (0.7% of the activity with adenosine) [Mycobacterium tuberculosis]; ATP + 6-methyl-purine riboside -> ? (41% of the activity with adenosine) [Homo sapiens]; ATP + 6-methyl-purine riboside -> ADP + 6-methylpurine-D-riboside 5'-phosphate (2.75% of the activity with adenosine) [Mycobacterium tuberculosis]; ATP + 8-aza-adenosine -> ? (38% of the activity with adenosine) [Homo sapiens]; ATP + 8-aza-adenosine -> ADP + 8-aza-AMP (4% of the activity with adenosine) [Mycobacterium tuberculosis]; ATP + 8-aza-carbocyclic-adenosine -> ? (26% of the activity with adenosine) [Homo sapiens]; ATP + 8-aza-carbocyclic-adenosine -> ADP + 8-aza-carbocyclic-AMP (4% of the activity with adenosine) [Mycobacterium tuberculosis]; ATP + 9-[alpha-L-lyxofuranosyl]-2-fluoro-adenine -> ADP + 9-[alpha-L-lyxofuranosyl]-2-fluoro-AMP (3.3% of the activity with adenosine) [Mycobacterium tuberculosis]; ATP + 9-[alpha-L-lyxofuranosyl]-adenine -> ? (15% of the activity with adenosine) [Homo sapiens]; ATP + 9-[alpha-L-lyxofuranosyl]-adenine -> ADP + 9-[alpha-L-lyxofuranosyl]-AMP (3.8% of the activity with adenosine) [Mycobacterium tuberculosis]; ATP + 9-[beta-D-5-methyl-(allo)-ribofuranosyl]-2-fluoro-adenine -> ADP + 9-[beta-D-5-methyl-(allo)-ribofuranosyl]-2-fluoro-AMP (0.1% of the activity with adenosine) [Mycobacterium tuberculosis]; ATP + 9-[beta-D-arabinofuranosyl]-adenine -> ? (0.25% of the activity with adenosine) [Homo sapiens]; ATP + 9-[beta-D-arabinofuranosyl]-adenine -> ADP + 9-[beta-D-arabinofuranosyl]-adenine 5'-phosphate (0.6% of the activity with adenosine) [Mycobacterium tuberculosis]; ATP + adenosine -> ADP + AMP [Homo sapiens, Mycobacterium tuberculosis, Mycobacterium tuberculosis H37Rv]; ATP + aristeromycin -> ? (37% of the activity with adenosine) [Homo sapiens]; ATP + aristeromycin -> ADP + aristeromycin 5'-phosphate (37.5% of the activity with adenosine) [Mycobacterium tuberculosis]
Inhibitors (-): 2',3',5'-tri-O-acetyl-adenosine (10-90% inhibition at 0.1 mM) [Mycobacterium tuberculosis]; 2'-deoxy-2,2'-difluoro-adenosine (10-90% inhibition at 0.1 mM) [Mycobacterium tuberculosis]; 2'-deoxy-adenosine (10-90% inhibition at 0.1 mM) [Mycobacterium tuberculosis]; 2'-O-methyl-adenosine (10-90% inhibition at 0.1 mM) [Mycobacterium tuberculosis]; 2-chloro-2'-deoxy-2'-fluoro-9-[beta-D-arabinofuranosyl]-adenine (10-90% inhibition at 0.1 mM) [Mycobacterium tuberculosis]; 2-chloro-2'-deoxy-2'-fluoro-adenosine (10-90% inhibition at 0.01 mM) [Mycobacterium tuberculosis]; 2-chloro-2'-deoxy-adenosine (10-90% inhibition at 0.1 mM) [Mycobacterium tuberculosis]; 2-chloro-4'-thio-adenosine (10-90% inhibition at 0.1 mM) [Mycobacterium tuberculosis]; 2-chloro-adenosine (10-90% inhibition at 0.01 mM) [Mycobacterium tuberculosis]; 2-fluoro-9-[beta-D-arabinofuranosyl]-adenine (10-90% inhibition at 0.1 mM) [Mycobacterium tuberculosis]; 2-fluoro-adenosine (10-90% inhibition at 0.1 mM) [Homo sapiens]; 2-fluoro-adenosine (10-90% inhibition at 0.001 mM, competitive inhibitor) [Mycobacterium tuberculosis]; 2-methyl-adenosine (10-90% inhibition at 0.1 mM) [Mycobacterium tuberculosis]; 3'-deoxy-3'-azido-adenosine (10-90% inhibition at 0.1 mM) [Homo sapiens]; 3-[beta-D-ribofuranosyl]-adenine (10-90% inhibition at 0.01 mM) [Mycobacterium tuberculosis]; 5'-amino-5'-deoxy-adenosine (10-90% inhibition at 0.001 mM) [Homo sapiens]; 5'-amino-5'-deoxy-adenosine (10-90% inhibition at 0.001 mM, competitive inhibitor) [Mycobacterium tuberculosis]; 5'-carboxamido-adenosine (10-90% inhibition at 0.1 mM) [Mycobacterium tuberculosis]; 5'-deoxy-adenosine (10-90% inhibition at 0.01 mM) [Mycobacterium tuberculosis]; 6-methyl-purine riboside (10-90% inhibition at 0.01 mM) [Mycobacterium tuberculosis]; 7-deaza-carbocyclic-adenosine (10-90% inhibition at 0.1 mM) [Mycobacterium tuberculosis]; 7-[alpha-D-arabinofuranosyl]-adenine (10-90% inhibition at 0.1 mM) [Mycobacterium tuberculosis]; 7-[alpha-D-ribofuranosyl]-adenine (10-90% inhibition at 0.1 mM) [Mycobacterium tuberculosis]; 8-aza-2'-deoxy-adenosine (10-90% inhibition at 0.1 mM) [Mycobacterium tuberculosis]; 8-aza-8-[beta-D-ribofuranosyl]-adenine (10-90% inhibition at 0.1 mM) [Mycobacterium tuberculosis]; 8-aza-adenosine (10-90% inhibition at 0.01 mM, competitive inhibitor) [Mycobacterium tuberculosis]; 8-aza-carbocyclic-adenosine (10-90% inhibition at 0.1 mM) [Homo sapiens, Mycobacterium tuberculosis]; 9-(2-deoxy-beta-D-erythropentopyranosyl)-adenine (10-90% inhibition at 0.1 mM) [Mycobacterium tuberculosis]; 9-[alpha-D-ribofuranosyl]-adenine (10-90% inhibition at 0.1 mM) [Mycobacterium tuberculosis]; 9-[alpha-L-lyxofuranosyl]-2-fluoro-adenine (10-90% inhibition at 0.1 mM) [Mycobacterium tuberculosis]; 9-[alpha-L-lyxofuranosyl]-adenine (10-90% inhibition at 0.1 mM) [Mycobacterium tuberculosis]; 9-[beta-D-5-methyl-(allo)-ribofuranosyl]-2-fluoro-adenine (10-90% inhibition at 0.01 mM) [Mycobacterium tuberculosis]; 9-[beta-D-5-methyl-(allo)-ribofuranosyl]-6-methyl-purine (10-90% inhibition at 0.01 mM) [Mycobacterium tuberculosis]; 9-[beta-D-5-methyl-(talo)-ribofuranosyl]-2-fluoro-adenine (10-90% inhibition at 0.1 mM) [Mycobacterium tuberculosis]; 9-[beta-D-5-methyl-(talo)-ribofuranosyl]-6-methyl-purine (10-90% inhibition at 0.1 mM) [Mycobacterium tuberculosis]; aristeromycin (10-90% inhibition at 0.1 mM) [Mycobacterium tuberculosis]
Ki: 0.0005 mM for 2-fluoro-adenosine [Mycobacterium tuberculosis]; 0.0008 mM for 5'-amino-5'-deoxy-adenosine [Mycobacterium tuberculosis]
Names used: Ado kinase [Homo sapiens, Mycobacterium tuberculosis]

Al Safarjalani, O.N.; Rais, R.H.; Ah Kim, Y.; Chu, C.K.; Naguib, F.N.; El Kouni, M.H. 7-Deaza-6-benzylthioinosine analogues as subversive substrate of Toxoplasma gondii adenosine kinase: Activities and selective toxicities (2008), Biochem. Pharmacol., 76, 958-966.
Organisms: Toxoplasma gondii
Inhibitors (-): 6-benzylthioinosine; 7-Deazainosine; all the 7-deaza-6-benzylthioinosine analogues showed a selective antitoxoplasmic effect against wild type parasites, but not mutants lacking adenosine kinase; pyrimethamine; Sulfadiazine
IC50: 0.0161 mM for pyrimethamine (pH 7.5, 37°C); 0.0161 mM for 6-benzylthioinosine (pH 7.5, 37°C); 0.0273 mM for Sulfadiazine (pH 7.5, 37°C); 0.0273 mM for 7-Deazainosine (pH 7.5, 37°C)
Application: medicine (Toxoplasma gondii adenosine kinase is an excellent target for chemotherapy and 7-deaza-6-benzylthioinosines are potential antitoxoplasmic agents)

Caballero, J.; Fernandez, M.; Gonzalez-Nilo, F.D. A CoMSIA study on the adenosine kinase inhibition of pyrrolo[2,3-d]pyrimidine nucleoside analogues (2008), Bioorg. Med. Chem., 16, 5103-5108.
Organisms: Homo sapiens
Inhibitors (-): a CoMSIA study on the adenosine kinase inhibition of pyrrolo[2,3-d]pyrimidine nucleoside analogues

Morote-Garcia, J.C.; Rosenberger, P.; Kuhlicke, J.; Eltzschig, H.K. HIF-1-dependent repression of adenosine kinase attenuates hypoxia-induced vascular leak (2008), Blood, 111, 5571-5580.
Organisms: Homo sapiens
Natural substrates and products: hypoxia inducible factor 1-alpha-dependent repression of adenosine kinase attenuates hypoxia-induced vascular leak
Substrates and products: ATP + ethenoadenosine -> ADP + etheno-AMP
Source tissue: microvascular endothelial cell (HMEC-1s)

Park, J.; Gupta, R.S. Adenosine kinase and ribokinase - the RK family of proteins (2008), Cell. Mol. Life Sci., 65, 2875-2896.
Organisms: Arabidopsis thaliana, Caenorhabditis elegans, Drosophila melanogaster, Leishmania donovani, Saccharomyces cerevisiae, Schizosaccharomyces pombe, Spinacia oleracea, Trypanosoma brucei, Homo sapiens
Protein: ADK (P55263) [Homo sapiens]
Metals and ions: Ca2+ (can substitute for Mg2+) [Homo sapiens]; Co2+ (can substitute for Mg2+) [Homo sapiens]; Mg2+ (required) [Homo sapiens]; Mn2+ (can substitute for Mg2+) [Homo sapiens]; Ni2+ (can substitute for Mg2+) [Homo sapiens]
Activators (+): inorganic phosphate (stimulates) [Spinacia oleracea, Trypanosoma brucei, Leishmania donovani, Homo sapiens]; phosphate (stimulates) [Saccharomyces cerevisiae]
Subunits: monomer (the active form of AK is a monomer, which is composed of an alphabetaalpha sandwich domain and a smaller lid domain) [Drosophila melanogaster, Saccharomyces cerevisiae, Spinacia oleracea, Trypanosoma brucei, Schizosaccharomyces pombe, Leishmania donovani, Homo sapiens]; monomer (the active form of the enzyme is a monomer, which is composed of an alphabetaalpha sandwich domain and a smaller lid domain) [Arabidopsis thaliana, Caenorhabditis elegans]